# MD5
Type: peptide

Targets:
1. ST14 transmembrane serine protease matriptase [ST14] (inhibitor, inhibition; pKi 7.0; human; PMID 39028865)
2. transmembrane serine protease 6 [TMPRSS6] (inhibitor, inhibition; pKi 8.5; human; PMID 39028865)